Reaction: H2O + p-Nitrophenyl hexadecanoate <-> Palmitate + p-Nitrophenol (SABIO-RK)

Alicyclobacillus acidocaldarius: carboxylesterase (EC 3.1.1.1). Source: Residues at the active site of the esterase 2 from Alicyclobacillus acidocaldarius involved in substrate specificity and catalytic activity at high temperature (PMID 11447219).
  - H2O + p-Nitrophenyl hexadecanoate => Palmitate + p-Nitrophenol
  - H2O + p-Nitrophenyl hexadecanoate => p-Nitrophenol + Palmitate
  - p-Nitrophenyl hexadecanoate + H2O => Palmitate + p-Nitrophenol
  - p-Nitrophenyl hexadecanoate + H2O => p-Nitrophenol + Palmitate
  - p-Nitrophenyl hexadecanoate + H2O => p-Nitrophenol + Palmitate; rate law Michaelis-Menten; recombinant; pH 7.1, 70 °C; kcat 21 s^-1, Km(p-Nitrophenyl hexadecanoate) 4.2e-05 M, kcat/Km(p-Nitrophenyl hexadecanoate) 5e+05 M^-1 s^-1